# NAV3
Organism: Homo sapiens
Identifier: Q8IVL0
Protein name: Neuron navigator 3

Regulation collected from pathway and interaction resources:
- hsa-miR-29a-3p targets the mRNA of NAV3 [miRTarBase; PMID 20202123]
- Binding partners, no direction known: APC [SPIKE; PMID 20936779]

Intercellular roles and location: intracellular